Pathway figure: Anaplasmataceae: Dichotomous Autophagic Interplay for Infection
Paper: Anaplasmataceae: Dichotomous Autophagic Interplay for Infection. LaNisha L. Patterson, et al. Front Immunol. 2021;12:642771. PMC8075259, F2
Candidate Homo sapiens genes, from OCR of the figure and alias matching: PTEN, ETF1, TFEB, GSK3B, TSC2, TSC1, RHEB, SQSTM1, ATG14, ATG5, LAMP1

Caption: E. chaffeensis interplay with the autophagic pathway. (1) E. chaffeensis dense-cored cells express effectors important for Wnt signaling including T1SS effectors TRP120 and TRP32. E. chaffeensis stimulates phagocytosis for entry through interaction between TRP120 and the Fzd receptor/co-receptor complex. (2) E. chaffeensis-mediated Wnt-PI3K/Akt signaling stimulates increased levels of phospho-GSK3-β reducing TSC2 and increasing Rheb activity leading to mTOR activation. (3) E. chaffeensis T4SS effector Etf-1 is secreted into the host cell cytoplasm and interacts with Beclin1, PI3CK complex and Rab5-GTP to stimulate phagophore formation. (4) ATG5 and LC3 engage to induce autophagosome formation in a class III PtdIns3K-dependent manner. (5) E. chaffeensis T4SS effector Etf-2 localizes to E. chaffeensis vacuole membrane and binds to RAB5-GTP to delay endosome maturation. (6) Autophagosomes displaying Beclin1, LC3II and p62/SQSTM1 fuse with E. chaffeensis inclusions to form amphisomes. (7) mTOR activation leads to TFEB phosphorylation and inhibition of TFEB nuclear translocation. Inhibition of TFEB nuclear translocation prevents transcription of genes involved in lysosomal biogenesis and (8) increased phospho-p70 S6 kinase activity inhibits autolysosome formation.
